Reaction catalysed:
- 1-(5-phospho-beta-D-ribosyl)-ATP + diphosphate = 5-phospho-alpha-D-ribose 1-diphosphate + ATP
Rhea reactions: 1-(5-phospho-beta-D-ribosyl)-ATP + diphosphate = 5-phospho-alpha-D-ribose 1-diphosphate + ATP (RHEA:18473)
Cofactors recorded on its proteins: Mg(2+) (251)
Pathways recorded on its proteins:
- Amino-acid biosynthesis; L-histidine biosynthesis; L-histidine from 5-phospho-alpha-D-ribose 1-diphosphate (532)

- Marinobacter nauticus (strain ATCC 700491 / DSM 11845 / VT8) (Marinobacter aquaeolei): hisG (A1U458)
- Marinomonas sp. (strain MWYL1): hisG (A6VY00)
- Mesorhizobium japonicum (strain LMG 29417 / CECT 9101 / MAFF 303099) (Mesorhizobium loti (strain MAFF 303099)): hisG (Q987S8)
- Metallosphaera sedula (strain ATCC 51363 / DSM 5348 / JCM 9185 / NBRC 15509 / TH2): hisG (A4YI31)
- Methanocaldococcus jannaschii (strain ATCC 43067 / DSM 2661 / JAL-1 / JCM 10045 / NBRC 100440) (Methanococcus jannaschii): hisG (Q58601)
- Methanocella arvoryzae (strain DSM 22066 / NBRC 105507 / MRE50): hisG (Q0W6K3)
- Methanococcoides burtonii (strain DSM 6242 / NBRC 107633 / OCM 468 / ACE-M): hisG (Q12WC7)
- Methanococcus aeolicus (strain ATCC BAA-1280 / DSM 17508 / OCM 812 / Nankai-3): hisG (A6UTA7)
- Methanococcus maripaludis (strain C5 / ATCC BAA-1333): hisG (A4FXY0)
- Methanococcus maripaludis (strain C6 / ATCC BAA-1332): hisG (A9AAZ7)
- Methanococcus maripaludis (strain C7 / ATCC BAA-1331): hisG (A6VFN8)
- Methanococcus maripaludis (strain DSM 14266 / JCM 13030 / NBRC 101832 / S2 / LL): hisG (P60807)
- Methanopyrus kandleri (strain AV19 / DSM 6324 / JCM 9639 / NBRC 100938): hisG (Q8TYD5)
- Methanosarcina acetivorans (strain ATCC 35395 / DSM 2834 / JCM 12185 / C2A): hisG (Q8TU56)
- Methanosarcina barkeri (strain Fusaro / DSM 804): hisG (Q46CW7)
- Methanosarcina mazei (strain ATCC BAA-159 / DSM 3647 / Goe1 / Go1 / JCM 11833 / OCM 88) (Methanosarcina frisia): hisG (Q8PWS3)
- Methanothermobacter thermautotrophicus (strain ATCC 29096 / DSM 1053 / JCM 10044 / NBRC 100330 / Delta H) (Methanobacterium thermoautotrophicum): hisG (O27550)
- Methylacidiphilum infernorum (isolate V4) (Methylokorus infernorum (strain V4)): hisG (B3E177)
- Methylibium petroleiphilum (strain ATCC BAA-1232 / LMG 22953 / PM1): hisG (A2SE03)
- Methylobacillus flagellatus (strain ATCC 51484 / DSM 6875 / VKM B-1610 / KT): hisG (Q1H4R9)
- Methylococcus capsulatus (strain ATCC 33009 / NCIMB 11132 / Bath): hisG (Q606Q1)
- Micrococcus luteus (strain ATCC 4698 / DSM 20030 / JCM 1464 / CCM 169 / CCUG 5858 / IAM 1056 / NBRC 3333 / NCIMB 9278 / NCTC 2665 / VKM Ac-2230) (Micrococcus lysodeikticus): hisG (C5CBK0)
- Microcystis aeruginosa (strain NIES-843 / IAM M-2473): hisG (B0JK88)
- Moorella thermoacetica (strain ATCC 39073 / JCM 9320): hisG (Q2RGV7)
- Mycobacterium avium (strain 104): hisG (A0QFA5)
- Mycobacterium bovis (strain ATCC BAA-935 / AF2122/97): hisG (P60760)
- Mycobacterium bovis (strain BCG / Pasteur 1173P2): hisG (A1KKG4)
- Mycobacterium bovis (strain BCG / Tokyo 172 / ATCC 35737 / TMC 1019): hisG (C1AQ37)
- Mycobacterium leprae (strain TN): hisG (Q49776)
- Mycobacterium sp. (strain JLS): hisG (A3Q1A9)
- Mycobacterium sp. (strain KMS): hisG (A1UHU3)
- Mycobacterium sp. (strain MCS): hisG (Q1B782)
- Mycobacterium tuberculosis (strain ATCC 25177 / H37Ra): hisG (A5U4E7)
- Mycobacterium tuberculosis (strain ATCC 25618 / H37Rv): hisG (P9WMN1)
- Mycobacterium tuberculosis (strain CDC 1551 / Oshkosh): hisG (P9WMN0)
- Mycolicibacterium gilvum (strain PYR-GCK) (Mycobacterium gilvum (strain PYR-GCK)): hisG (A4TB83)
- Mycolicibacterium paratuberculosis (strain ATCC BAA-968 / K-10) (Mycobacterium paratuberculosis): hisG (P60805)
- Natronomonas pharaonis (strain ATCC 35678 / DSM 2160 / CIP 103997 / JCM 8858 / NBRC 14720 / NCIMB 2260 / Gabara) (Halobacterium pharaonis): hisG (Q3ITB2)
- Neisseria gonorrhoeae (strain ATCC 700825 / FA 1090): hisG (Q5F7E0)
- Neisseria meningitidis serogroup A / serotype 4A (strain DSM 15465 / Z2491): hisG (P64346)
- Neisseria meningitidis serogroup B (strain ATCC BAA-335 / MC58): hisG (P64347)
- Neisseria meningitidis serogroup C / serotype 2a (strain ATCC 700532 / DSM 15464 / FAM18): hisG (A1KV03)
- Nitratidesulfovibrio vulgaris (strain ATCC 29579 / DSM 644 / CCUG 34227 / NCIMB 8303 / VKM B-1760 / Hildenborough) (Desulfovibrio vulgaris): hisG (P62364)
- Nitratidesulfovibrio vulgaris (strain DP4) (Desulfovibrio vulgaris): hisG (A1VHE4)
- Nitratidesulfovibrio vulgaris (strain DSM 19637 / Miyazaki F) (Desulfovibrio vulgaris): hisG (B8DQ42)
- Nitratiruptor sp. (strain SB155-2): hisG (A6Q469)
- Nitrobacter hamburgensis (strain DSM 10229 / NCIMB 13809 / X14): hisG (Q1QIM4)
- Nitrobacter winogradskyi (strain ATCC 25391 / DSM 10237 / CIP 104748 / NCIMB 11846 / Nb-255): hisG (Q3SPH2)
- Nitrosococcus oceani (strain ATCC 19707 / BCRC 17464 / JCM 30415 / NCIMB 11848 / C-107): hisG (Q3J7H0)
- Nitrosomonas europaea (strain ATCC 19718 / CIP 103999 / KCTC 2705 / NBRC 14298): hisG (Q82W27)
- Nitrosomonas eutropha (strain DSM 101675 / C91 / Nm57): hisG (Q0AGS2)
- Nitrosospira multiformis (strain ATCC 25196 / NCIMB 11849 / C 71): hisG (Q2YAU4)
- Nocardia farcinica (strain IFM 10152): hisG (Q5YUV9)
- Nostoc punctiforme (strain ATCC 29133 / PCC 73102): hisG (B2IY34)
- Nostoc sp. (strain PCC 7120 / SAG 25.82 / UTEX 2576): hisG (Q8YVL0)
- Novosphingobium aromaticivorans (strain ATCC 700278 / DSM 12444 / CCUG 56034 / CIP 105152 / NBRC 16084 / F199): hisG (Q2G469)
- Oceanobacillus iheyensis (strain DSM 14371 / CIP 107618 / JCM 11309 / KCTC 3954 / HTE831): hisG (Q8ESR7)
- Oryza sativa subsp. japonica (Rice): Os03g0134300 (Q10S55)
- Paenarthrobacter aurescens (strain TC1): hisG (A1R5S0)
- Parabacteroides distasonis (strain ATCC 8503 / DSM 20701 / CIP 104284 / JCM 5825 / NCTC 11152): hisG (A6LAM0)
- Paracidovorax citrulli (strain AAC00-1) (Acidovorax citrulli): hisG (A1TKY3)
- Paramagnetospirillum magneticum (strain ATCC 700264 / AMB-1) (Magnetospirillum magneticum): hisG (Q2W1X8)
- Parasynechococcus marenigrum (strain WH8102): hisG (Q7U5Z9)
- Pasteurella multocida (strain Pm70): hisG (P57919)
- Pectobacterium atrosepticum (strain SCRI 1043 / ATCC BAA-672) (Erwinia carotovora subsp. atroseptica): hisG (Q6D412)
- Pectobacterium carotovorum subsp. carotovorum (strain PC1): hisG (C6DF77)
- Pelobacter propionicus (strain DSM 2379 / NBRC 103807 / OttBd1): hisG (A1AT72)
- Pelodictyon phaeoclathratiforme (strain DSM 5477 / BU-1): hisG (B4SCC0)
- Pelotomaculum thermopropionicum (strain DSM 13744 / JCM 10971 / SI): hisG (A5D3N6)
- Petrotoga mobilis (strain DSM 10674 / SJ95): hisG (A9BJZ4)
- Phocaeicola vulgatus (strain ATCC 8482 / DSM 1447 / JCM 5826 / CCUG 4940 / NBRC 14291 / NCTC 11154) (Bacteroides vulgatus): hisG (A6L2V6)
- Photobacterium profundum (strain SS9): hisG (P62365)
- Photorhabdus laumondii subsp. laumondii (strain DSM 15139 / CIP 105565 / TT01) (Photorhabdus luminescens subsp. laumondii): hisG (Q7N6I0)
- Picosynechococcus sp. (strain ATCC 27264 / PCC 7002 / PR-6) (Agmenellum quadruplicatum): hisG (B1XPZ8)
- Polaromonas naphthalenivorans (strain CJ2): hisG (A1VK36)
- Prochlorococcus marinus (strain AS9601): hisG (A2BQ41)
- Prochlorococcus marinus (strain MIT 9211): hisG (A9BEI4)
- Prochlorococcus marinus (strain MIT 9215): hisG (A8G3S5)
- Prochlorococcus marinus (strain MIT 9301): hisG (A3PBT4)
- Prochlorococcus marinus (strain MIT 9312): hisG (Q31BX4)
- Prochlorococcus marinus (strain MIT 9313): hisG (Q7V6G9)
- Prochlorococcus marinus (strain MIT 9515): hisG (A2BVM2)
- Prochlorococcus marinus (strain NATL1A): hisG (A2C117)
- Prochlorococcus marinus (strain NATL2A): hisG (Q46GM0)
- Prochlorococcus marinus (strain SARG / CCMP1375 / SS120): hisG (Q7VD22)
- Prochlorococcus marinus subsp. pastoris (strain CCMP1986 / NIES-2087 / MED4): hisG (Q7V2C0)
- Prosthecochloris aestuarii (strain DSM 271 / SK 413): hisG (B4S561)
- Proteus mirabilis (strain HI4320): hisG (B4ET04)
- Pseudarthrobacter chlorophenolicus (strain ATCC 700700 / DSM 12829 / CIP 107037 / JCM 12360 / KCTC 9906 / NCIMB 13794 / A6) (Arthrobacter chlorophenolicus): hisG (B8H6U1)
- Pseudomonas aeruginosa (strain ATCC 15692 / DSM 22644 / CIP 104116 / JCM 14847 / LMG 12228 / 1C / PRS 101 / PAO1): hisG (Q9HVW8)
- Pseudomonas aeruginosa (strain LESB58): hisG (B7UZY8)
- Pseudomonas aeruginosa (strain UCBPP-PA14): hisG (Q02GZ2)
- Pseudomonas entomophila (strain DSM 28517 / CCUG 61470 / CECT 7985 / L48): hisG (Q1IE99)
- Pseudomonas fluorescens (strain ATCC BAA-477 / NRRL B-23932 / Pf-5): hisG (Q4KI74)
- Pseudomonas fluorescens (strain Pf0-1): hisG (Q3KHZ3)
- Pseudomonas fluorescens (strain SBW25): hisG (C3K8X5)
- Pseudomonas paraeruginosa (strain DSM 24068 / PA7) (Pseudomonas aeruginosa (strain PA7)): hisG (A6VBC2)
- Pseudomonas putida (strain ATCC 47054 / DSM 6125 / CFBP 8728 / NCIMB 11950 / KT2440): hisG (Q88P87)
- Pseudomonas putida (strain ATCC 700007 / DSM 6899 / JCM 31910 / BCRC 17059 / LMG 24140 / F1): hisG (A5VZ55)
- Pseudomonas putida (strain GB-1): hisG (B0KQJ4)
- Pseudomonas putida (strain W619): hisG (B1JBC2)
- Pseudomonas savastanoi pv. phaseolicola (strain 1448A / Race 6) (Pseudomonas syringae pv. phaseolicola (strain 1448A / Race 6)): hisG (Q48EC8)
- Pseudomonas syringae pv. syringae (strain B728a): hisG (Q4ZNV8)
- Pseudomonas syringae pv. tomato (strain ATCC BAA-871 / DC3000): hisG (Q87WV4)
- Psychrobacter arcticus (strain DSM 17307 / VKM B-2377 / 273-4): hisG (Q4FQF7)
- Psychromonas ingrahamii (strain DSM 17664 / CCUG 51855 / 37): hisG (A1SVD5)
- Pyrobaculum aerophilum (strain ATCC 51768 / DSM 7523 / JCM 9630 / CIP 104966 / NBRC 100827 / IM2): hisG (Q8ZY36)
- Pyrobaculum calidifontis (strain DSM 21063 / JCM 11548 / VA1): hisG (A3MSF5)
- Pyrobaculum islandicum (strain DSM 4184 / JCM 9189 / GEO3): hisG (A1RTU8)
- Pyrobaculum neutrophilum (strain DSM 2338 / JCM 9278 / NBRC 100436 / V24Sta) (Thermoproteus neutrophilus): hisG (B1YAM9)
- Pyrococcus furiosus (strain ATCC 43587 / DSM 3638 / JCM 8422 / Vc1): hisG (Q8U0D4)
- Rhizobium etli (strain ATCC 51251 / DSM 11541 / JCM 21823 / NBRC 15573 / CFN 42): hisG (Q2KC02)
- Rhizobium etli (strain CIAT 652): hisG (B3PRB1)
- Rhizobium meliloti (strain 1021) (Ensifer meliloti) (Sinorhizobium meliloti): hisG (Q92RR6)
- Rhizorhabdus wittichii (strain DSM 6014 / CCUG 31198 / JCM 15750 / NBRC 105917 / EY 4224 / RW1) (Sphingomonas wittichii): hisG (A5VA16)
- Rhodococcus erythropolis (strain PR4 / NBRC 100887): hisG (C0ZZV7)
- Rhodococcus jostii (strain RHA1): hisG (Q0SIE9)
- Rhodococcus opacus (strain B4): hisG (C1ASQ7)
- Rhodopirellula baltica (strain DSM 10527 / NCIMB 13988 / SH1): hisG (Q7URL0)
- Rhodopseudomonas palustris (strain ATCC BAA-98 / CGA009): hisG (P60806)
- Rhodopseudomonas palustris (strain BisA53): hisG (Q07TA7)
- Rhodopseudomonas palustris (strain BisB18): hisG (Q20X96)
- Rhodopseudomonas palustris (strain BisB5): hisG (Q131A2)
- Rhodopseudomonas palustris (strain HaA2): hisG (Q2IZ07)
- Rhodopseudomonas palustris (strain TIE-1): hisG (B3QIF6)
- Rhodospirillum rubrum (strain ATCC 11170 / ATH 1.1.1 / DSM 467 / LMG 4362 / NCIMB 8255 / S1): hisG (Q2RQM6)
- Rippkaea orientalis (strain PCC 8801 / RF-1) (Cyanothece sp. (strain PCC 8801)): hisG (B7JZB1)
- Rubrobacter xylanophilus (strain DSM 9941 / JCM 11954 / NBRC 16129 / PRD-1): hisG (Q1AX11)
- Ruminiclostridium cellulolyticum (strain ATCC 35319 / DSM 5812 / JCM 6584 / H10) (Clostridium cellulolyticum): hisG (B8I5U9)
- Ruthia magnifica subsp. Calyptogena magnifica: hisG (A1AWP5)
- Saccharolobus solfataricus (strain ATCC 35092 / DSM 1617 / JCM 11322 / P2) (Sulfolobus solfataricus): hisG (O33771)
- Saccharomyces cerevisiae (strain ATCC 204508 / S288c) (Baker's yeast): HIS1 (P00498)
- Saccharophagus degradans (strain 2-40 / ATCC 43961 / DSM 17024): hisG (Q21FV3)
- Saccharopolyspora erythraea (strain ATCC 11635 / DSM 40517 / JCM 4748 / NBRC 13426 / NCIMB 8594 / NRRL 2338): hisG (A4FBW8)
- Salinibacter ruber (strain DSM 13855 / M31): hisG (Q2S4L6)
- Salinispora tropica (strain ATCC BAA-916 / DSM 44818 / JCM 13857 / NBRC 105044 / CNB-440): hisG (A4X642)
- Salmonella agona (strain SL483): hisG (B5EX38)
- Salmonella choleraesuis (strain SC-B67): hisG (Q57MS4)
- Salmonella dublin (strain CT_02021853): hisG (B5FM40)
- Salmonella enteritidis PT4 (strain P125109): hisG (B5QZL1)
- Salmonella gallinarum (strain 287/91 / NCTC 13346): hisG (B5RBR1)
- Salmonella heidelberg (strain SL476): hisG (B4T9N3)
- Salmonella newport (strain SL254): hisG (B4SX40)
- Salmonella paratyphi A (strain AKU_12601): hisG (B5BFC1)
- Salmonella paratyphi A (strain ATCC 9150 / SARB42): hisG (Q5PDP2)
- Salmonella paratyphi C (strain RKS4594): hisG (C0Q1K3)
- Salmonella schwarzengrund (strain CVM19633): hisG (B4TMR4)
- Salmonella typhi: hisG (Q8Z5K1)
- Salmonella typhimurium (strain LT2 / SGSC1412 / ATCC 700720): hisG (P00499)
- Schizosaccharomyces pombe (strain 972 / ATCC 24843) (Fission yeast): his1 (P40373)
- Serratia proteamaculans (strain 568): hisG (A8GC80)
- Shewanella baltica (strain OS155 / ATCC BAA-1091): hisG (A3D5A5)
- Shewanella baltica (strain OS185): hisG (A6WP16)
- Shewanella baltica (strain OS195): hisG (A9L4B4)
- Shewanella baltica (strain OS223): hisG (B8E9A5)
- Shewanella denitrificans (strain OS217 / ATCC BAA-1090 / DSM 15013): hisG (Q12NS4)
- Shewanella frigidimarina (strain NCIMB 400): hisG (Q083J5)
- Shewanella halifaxensis (strain HAW-EB4): hisG (B0TRH1)
- Shewanella loihica (strain ATCC BAA-1088 / PV-4): hisG (A3QF15)
- Shewanella oneidensis (strain ATCC 700550 / JCM 31522 / CIP 106686 / LMG 19005 / NCIMB 14063 / MR-1): hisG (Q8EFB0)
- Shewanella pealeana (strain ATCC 700345 / ANG-SQ1): hisG (A8H5D9)
- Shewanella piezotolerans (strain WP3 / JCM 13877): hisG (B8CR48)
- Shewanella sediminis (strain HAW-EB3): hisG (A8FWC5)
- Shewanella sp. (strain ANA-3): hisG (A0KWB6)
- Shewanella sp. (strain MR-7): hisG (Q0HUP0)
- Shewanella woodyi (strain ATCC 51908 / MS32): hisG (B1KRG9)
- Shigella boydii serotype 18 (strain CDC 3083-94 / BS512): hisG (B2TYG1)
- Shigella boydii serotype 4 (strain Sb227): hisG (Q323J3)
- Shigella dysenteriae serotype 1 (strain Sd197): hisG (Q32EE8)
- Shigella flexneri: hisG (Q83KJ7)
- Shigella flexneri serotype 5b (strain 8401): hisG (Q0T3A8)
- Shigella sonnei (strain Ss046): hisG (Q3Z0G6)
- Shouchella clausii (strain KSM-K16) (Alkalihalobacillus clausii): hisG (Q5WDH7)
- Sinorhizobium fredii (strain NBRC 101917 / NGR234): hisG (C3MGT4)
- Sinorhizobium medicae (strain WSM419) (Ensifer medicae): hisG (A6U6I2)
- Sodalis glossinidius (strain morsitans): hisG (Q2NTX0)
- Solibacter usitatus (strain Ellin6076): hisG (Q01ZU0)
- Solidesulfovibrio magneticus (strain ATCC 700980 / DSM 13731 / RS-1) (Desulfovibrio magneticus): hisG (C4XTP0)
- Sorangium cellulosum (strain So ce56) (Polyangium cellulosum (strain So ce56)): hisG (A9GD69)
- Sphingopyxis alaskensis (strain DSM 13593 / LMG 18877 / RB2256) (Sphingomonas alaskensis): hisG (Q1GRI4)
- Staphylococcus aureus (strain COL): hisG (Q5HCL8)
- Staphylococcus aureus (strain JH1): hisG (A6U564)
- Staphylococcus aureus (strain JH9): hisG (A5IWA6)
- Staphylococcus aureus (strain MRSA252): hisG (Q6GDC5)
- Staphylococcus aureus (strain MSSA476): hisG (Q6G5Z6)
- Staphylococcus aureus (strain MW2): hisG (P64350)
- Staphylococcus aureus (strain Mu3 / ATCC 700698): hisG (A7X770)
- Staphylococcus aureus (strain Mu50 / ATCC 700699): hisG (P64348)
- Staphylococcus aureus (strain N315): hisG (P64349)
- Staphylococcus aureus (strain NCTC 8325 / PS 47): hisG (Q2FUT7)
- Staphylococcus aureus (strain Newman): hisG (A6QKG7)
- Staphylococcus aureus (strain USA300 / TCH1516): hisG (A8Z5H9)
- Staphylococcus aureus (strain USA300): hisG (Q2FDI2)
- Staphylococcus aureus (strain bovine RF122 / ET3-1): hisG (Q2YZB3)
- Staphylococcus carnosus (strain TM300): hisG (B9DQ89)
- Staphylococcus epidermidis (strain ATCC 12228 / FDA PCI 1200): hisG (Q8CTV1)
- Staphylococcus epidermidis (strain ATCC 35984 / DSM 28319 / BCRC 17069 / CCUG 31568 / BM 3577 / RP62A): hisG (Q5HKN7)
- Staphylococcus saprophyticus subsp. saprophyticus (strain ATCC 15305 / DSM 20229 / NCIMB 8711 / NCTC 7292 / S-41): hisG (Q4A043)
- Stenotrophomonas maltophilia (strain K279a): hisG (B2FPL8)
- Stenotrophomonas maltophilia (strain R551-3): hisG (B4STN6)
- Streptococcus gordonii (strain Challis / ATCC 35105 / BCRC 15272 / CH1 / DL1 / V288): hisG (A8AY29)
- Streptococcus mutans serotype c (strain ATCC 700610 / UA159): hisG (Q8DTQ6)
- Streptococcus sanguinis (strain SK36): hisG (A3CNT5)
- Streptococcus thermophilus (strain ATCC BAA-491 / LMD-9): hisG (Q03K77)
- Streptomyces avermitilis (strain ATCC 31267 / DSM 46492 / JCM 5070 / NBRC 14893 / NCIMB 12804 / NRRL 8165 / MA-4680): hisG (Q827L7)
- Streptomyces coelicolor (strain ATCC BAA-471 / A3(2) / M145): hisG (Q8CK28)
- Sulfolobus acidocaldarius (strain ATCC 33909 / DSM 639 / JCM 8929 / NBRC 15157 / NCIMB 11770): hisG (Q4J8J2)
- Sulfurimonas denitrificans (strain ATCC 33889 / DSM 1251) (Thiomicrospira denitrificans (strain ATCC 33889 / DSM 1251)): hisG (Q30S64)
- Sulfurisphaera tokodaii (strain DSM 16993 / JCM 10545 / NBRC 100140 / 7) (Sulfolobus tokodaii): hisG (Q970Z3)
- Sulfurovum sp. (strain NBC37-1): hisG (A6Q7C5)
- Symbiobacterium thermophilum (strain DSM 24528 / JCM 14929 / IAM 14863 / T): hisG (Q67KH5)
- Synechococcus elongatus (strain ATCC 33912 / PCC 7942 / FACHB-805) (Anacystis nidulans R2): hisG (Q31Q54)
- Synechococcus sp. (strain ATCC 27144 / PCC 6301 / SAUG 1402/1) (Anacystis nidulans): hisG (Q5N426)
- Synechococcus sp. (strain CC9605): hisG (Q3AL07)
- Synechococcus sp. (strain CC9902): hisG (Q3AYI1)
- Synechococcus sp. (strain JA-2-3B'a(2-13)) (Cyanobacteria bacterium Yellowstone B-Prime): hisG (Q2JL97)
- Synechococcus sp. (strain RCC307): hisG (A5GS82)
- Synechococcus sp. (strain WH7803): hisG (A5GJK6)
- Synechocystis sp. (strain ATCC 27184 / PCC 6803 / Kazusa): hisG (Q55503)
- Syntrophomonas wolfei subsp. wolfei (strain DSM 2245B / Goettingen): hisG (Q0AW37)
- Syntrophotalea carbinolica (strain DSM 2380 / NBRC 103641 / GraBd1) (Pelobacter carbinolicus): hisG (Q3A132)
- Teredinibacter turnerae (strain ATCC 39867 / T7901): hisG (C5BSW3)
- Thermoanaerobacter pseudethanolicus (strain ATCC 33223 / 39E) (Clostridium thermohydrosulfuricum): hisG (B0K733)
- Thermoanaerobacter sp. (strain X514): hisG (B0K623)
- Thermococcus gammatolerans (strain DSM 15229 / JCM 11827 / EJ3): hisG (C5A797)
- Thermococcus kodakarensis (strain ATCC BAA-918 / JCM 12380 / KOD1) (Pyrococcus kodakaraensis (strain KOD1)): hisG (Q5JFR6)
- Thermococcus onnurineus (strain NA1): hisG (B6YWA4)
- Thermodesulfovibrio yellowstonii (strain ATCC 51303 / DSM 11347 / YP87): hisG (B5YJ68)
- Thermosynechococcus vestitus (strain NIES-2133 / IAM M-273 / BP-1): hisG (Q8DMD9)
- Thermotoga maritima (strain ATCC 43589 / DSM 3109 / JCM 10099 / NBRC 100826 / MSB8): hisG (Q9X0D2)
- Thermotoga neapolitana (strain ATCC 49049 / DSM 4359 / NBRC 107923 / NS-E): hisG (B9K9R7)
- Thermotoga petrophila (strain ATCC BAA-488 / DSM 13995 / JCM 10881 / RKU-1): hisG (A5INE0)
- Thermotoga sp. (strain RQ2): hisG (B1L867)
- Thermus thermophilus (strain ATCC 27634 / DSM 579 / HB8): hisG (Q5SM15)
- Thermus thermophilus (strain ATCC BAA-163 / DSM 7039 / HB27): hisG (P62381)
- Thiobacillus denitrificans (strain ATCC 25259 / T1): hisG (Q3SHP3)
- Tolumonas auensis (strain DSM 9187 / NBRC 110442 / TA 4): hisG (C4LFH8)
- Trichlorobacter lovleyi (strain ATCC BAA-1151 / DSM 17278 / SZ) (Geobacter lovleyi): hisG (B3E6L6)
- Trichormus variabilis (strain ATCC 29413 / PCC 7937) (Anabaena variabilis): hisG (Q3M4Z2)
- Variovorax paradoxus (strain S110): hisG (C5CQI9)
- Vesicomyosocius okutanii subsp. Calyptogena okutanii (strain HA): hisG (A5CWJ0)
- Vibrio campbellii (strain ATCC BAA-1116): hisG (A7MX14)
- Vibrio cholerae serotype O1 (strain ATCC 39315 / El Tor Inaba N16961): hisG (Q9KSX4)
- Vibrio parahaemolyticus serotype O3:K6 (strain RIMD 2210633): hisG (Q87QL2)
- Vibrio vulnificus (strain CMCP6): hisG (Q8D8P9)
- Vibrio vulnificus (strain YJ016): hisG (Q7MLS7)
- Wolinella succinogenes (strain ATCC 29543 / DSM 1740 / CCUG 13145 / JCM 31913 / LMG 7466 / NCTC 11488 / FDC 602W) (Vibrio succinogenes): hisG (Q7M9N0)
- Xanthomonas campestris pv. campestris (strain 8004): hisG (Q4UU39)
- Xanthomonas campestris pv. campestris (strain ATCC 33913 / DSM 3586 / NCPPB 528 / LMG 568 / P 25): hisG (Q8P9P3)
- Xanthomonas campestris pv. campestris (strain B100): hisG (B0RSL3)
- Xanthomonas citri pv. citri (strain 306): hisG (Q8PLH0)
- Xanthomonas euvesicatoria pv. vesicatoria (strain 85-10) (Xanthomonas campestris pv. vesicatoria): hisG (Q3BUF8)
- Xanthomonas oryzae pv. oryzae (strain KACC10331 / KXO85): hisG (Q5H0L2)
- Xanthomonas oryzae pv. oryzae (strain MAFF 311018): hisG (Q2P3K4)
- Xanthomonas oryzae pv. oryzae (strain PXO99A): hisG (B2SKN9)
- Xylella fastidiosa (strain 9a5c): hisG (Q9PBC4)
- Xylella fastidiosa (strain M12): hisG (B0U3B4)
- Xylella fastidiosa (strain M23): hisG (B2I5Y2)
- Xylella fastidiosa (strain Temecula1 / ATCC 700964): hisG (Q87C28)
- Yarrowia lipolytica (strain CLIB 122 / E 150) (Yeast) (Candida lipolytica): HIS1 (Q99145)
- Yersinia enterocolitica serotype O:8 / biotype 1B (strain NCTC 13174 / 8081): hisG (A1JTV7)
- Yersinia pestis: hisG (Q8ZFX4)
- Yersinia pestis (strain Pestoides F): hisG (A4TKK2)
- Yersinia pestis bv. Antiqua (strain Angola): hisG (A9R2K3)
- Yersinia pestis bv. Antiqua (strain Antiqua): hisG (Q1C9Q9)
- Yersinia pestis bv. Antiqua (strain Nepal516): hisG (Q1CGX2)
- Yersinia pseudotuberculosis serotype I (strain IP32953): hisG (Q66C48)
- Yersinia pseudotuberculosis serotype IB (strain PB1/+): hisG (B2JZN0)
- Yersinia pseudotuberculosis serotype O:1b (strain IP 31758): hisG (A7FJG9)
- Yersinia pseudotuberculosis serotype O:3 (strain YPIII): hisG (B1JPV9)
- Zymomonas mobilis subsp. mobilis (strain ATCC 31821 / ZM4 / CP4): hisG (Q9RH04)

This is EC 2.4.2.17, ATP phosphoribosyltransferase.
Other names: phosphoribosyl-ATP diphosphorylase; phosphoribosyl-ATP pyrophosphorylase
Class: Transferases (EC 2.-.-.-) > Glycosyltransferases (EC 2.4.-.-) > Pentosyltransferases (EC 2.4.2.-)
Comments:
- Involved in histidine biosynthesis. (part 2 of 2)
